PPARD (peroxisome proliferator-activated receptor delta)
Signalling relations curated in SPIKE. Organism: Homo sapiens.

- Member of: PPARs (family)
- Interacts with: GADD45G (IP) [PMID 16189514]; SMAD9 (IP) [PMID 15231748, 16189514]; HDAC7 (IP) [PMID 16189514]; DUT (IP) [PMID 16189514]; HDAC1 (IP) [PMID 16189514]